octadecanoyl-CoA + 2-oxoglutarate + O2 = 2-hydroxyoctadecanoyl-CoA + succinate + CO2
Rhea reaction RHEA:54624

Left side:
- octadecanoyl-CoA [stearoyl-CoA(4−)]: CHEBI:57394; formula C39H66N7O17P3S, charge -4; SMILES CCCCCCCCCCCCCCCCCC(=O)SCCNC(=O)CCNC(=O)[C@H](O)C(C)(C)COP(=O)([O-])OP(=O)([O-])OC[C@H]1O[C@@H](n2cnc3c(N)ncnc32)[C@H](O)[C@@H]1OP(=O)([O-])[O-]
- 2-oxoglutarate [2-oxoglutarate(2−)]: CHEBI:16810; formula C5H4O5, charge -2; SMILES O=C([O-])CCC(=O)C(=O)[O-]
- O2 [dioxygen]: CHEBI:15379; formula O2, charge 0; SMILES O=O
Right side:
- 2-hydroxyoctadecanoyl-CoA [2-hydroxystearoyl-CoA(4−)]: CHEBI:74116; formula C39H66N7O18P3S, charge -4; SMILES CCCCCCCCCCCCCCCCC(O)C(=O)SCCNC(=O)CCNC(=O)[C@H](O)C(C)(C)COP(=O)([O-])OP(=O)([O-])OC[C@H]1O[C@@H](n2cnc3c(N)ncnc32)[C@H](O)[C@@H]1OP(=O)([O-])[O-]
- succinate [succinate(2−)]: CHEBI:30031; formula C4H4O4, charge -2; SMILES O=C([O-])CCC(=O)[O-]
- CO2 [carbon dioxide]: CHEBI:16526; formula CO2, charge 0; SMILES O=C=O
Reaction SMILES (left to right): CCCCCCCCCCCCCCCCCC(=O)SCCNC(=O)CCNC(=O)[C@H](O)C(C)(C)COP(=O)([O-])OP(=O)([O-])OC[C@H]1O[C@@H](N2C=NC3=C2N=CN=C3N)[C@H](O)[C@@H]1OP(=O)([O-])[O-].O=C([O-])CCC(=O)C(=O)[O-].O=O>>CCCCCCCCCCCCCCCCC(O)C(=O)SCCNC(=O)CCNC(=O)[C@H](O)C(C)(C)COP(=O)([O-])OP(=O)([O-])OC[C@H]1O[C@@H](N2C=NC3=C2N=CN=C3N)[C@H](O)[C@@H]1OP(=O)([O-])[O-].O=C([O-])CCC(=O)[O-].O=C=O
Status: approved, chemically balanced.

Enzymes curated in Swiss-Prot (4 proteins, 4 organisms):
- Homo sapiens (Human): PHYH, Phytanoyl-CoA dioxygenase, peroxisomal (O14832; physiological direction left-to-right; experimental; PMID:12031666)
- Bos taurus (Bovine): PHYH, Phytanoyl-CoA dioxygenase, peroxisomal (O18778; physiological direction left-to-right; by similarity)
- Mus musculus (Mouse): Phyh, Phytanoyl-CoA dioxygenase, peroxisomal (O35386; physiological direction left-to-right; by similarity)
- Rattus norvegicus (Rat): Phyh, Phytanoyl-CoA dioxygenase, peroxisomal (P57093; physiological direction left-to-right; by similarity)

Literature: PMID:12031666
